Pathway: heme O biosynthesis
Organism: Christiangramia forsetii (strain DSM 17595 / CGMCC 1.15422 / KT0803) (Gramella forsetii)

Class: Porphyrin-containing compound metabolism

Sub-pathway: heme O from protoheme
Step 1 of 1: Protoheme IX farnesyltransferase, gene ctaB (GFO_0188), UniProt A0LXT1, EC 2.5.1.141
  heme b + (2E,6E)-farnesyl diphosphate + H2O = Fe(II)-heme o + diphosphate [RHEA:28070]
  Location: Cell membrane; Multi-pass membrane protein
  Function: Converts heme B (protoheme IX) to heme O by substitution of the vinyl group on carbon 2 of heme B porphyrin ring with a hydroxyethyl farnesyl side group.
  Evidence for the pathway: by sequence model
